acetoxydehydroaustin biosynthetic gene cluster (FunBGCs FBGC00197)

Organism: Penicillium brasilianum MG11
Core enzymes: none

Genes, in cluster order
- ausF (PMG11_06808; CEJ58138.1): isomerase AusF
- ausG (PMG11_06809; CEJ58139.1): cytochrome P450 monooxygenase AusG
- ausH (PMG11_06810; CEJ58140.1): isomerase AusH
- ausP (PMG11_06811; CEJ58141.1): acetyltransferase AusP
- ausQ (PMG11_06812; CEJ58142.1): acyltransferase AusQ
- ausR (PMG11_06813; CEJ58143.1): cytochrome P450 monooxygenase AusR
- ausS (PMG11_06814; CEJ58144.1): isomerase AusS
- PMG11_06815 (CEJ58145.1): hypothetical protein PMG11_06815
- PMG11_06816 (CEJ58146.1): hypothetical protein PMG11_06816
- ausI (PMG11_06817; CEJ58147.1): cytochrome P450 monooxygenase AusI
- ausK (PMG11_06818; CEJ58148.1): aldo-keto reductase AusK
- ausJ (PMG11_06819; CEJ58149.1): isomerase AusJ

References: PMID 29076725, doi:10.1021/acschembio.7b00814